microRNA: hsa-miR-6801-5p
Species: Homo sapiens
Database: miRTarBase
Content: experimentally tested microRNA to target interactions; genes are those of the organism named

Weak evidence from HITS-CLIP, PMID 19536157 (7):
NFATC2IP, KLHL36, PMPCA, KIF6, PSMB2, LYRM7, BFAR

Weak evidence from HITS-CLIP, PMID 23313552 (6):
HEATR5A, INTS7, LARS1, MLXIP, TRAT1, TRPV2

Weak evidence from HITS-CLIP, PMID 23706177 (1):
TRMT9B

Weak evidence from HITS-CLIP, PMID 23824327 (18):
SCIMP, C2orf68, NUBPL, PBOV1, HSPE1-MOB4, UBAP2, MOB4, C8orf44-SGK3, KPNA5, GNAZ, ERVMER34-1, SGK3, SS18L1, RFX1, TIMM10, PAN2, TMEM170A, GCLM

Weak evidence from HITS-CLIP, PMID 27418678 (2):
HAPLN1 MPI

Weak evidence from PAR-CLIP, PMID 20371350 (5):
- ARHGDIA (Rho GDP dissociation inhibitor alpha)
- H3-5 (H3.5 histone)
- KNSTRN (kinetochore localized astrin (SPAG5) binding protein)
- PHGDH (phosphoglycerate dehydrogenase)
- RREB1 (ras responsive element binding protein 1)

Weak evidence from PAR-CLIP, PMID 21572407 (3):
CGAS, PCYT1A, ZNF662

Weak evidence from PAR-CLIP, PMID 22012620 (3):
- RNF149 (ring finger protein 149)
- ZNF621 (zinc finger protein 621)
- ACOT9 (acyl-CoA thioesterase 9)

Weak evidence from PAR-CLIP, PMID 22100165 (1):
POP4

Weak evidence from PAR-CLIP, PMID 23446348 (14):
SPRING1, FGB, ZNF8, SESN3, ZNF347, NAA50, CDK6, FKBP14, TMEM245, RHOQ, LMOD3, SRSF10, EPS15L1, NUDT3

Weak evidence from PAR-CLIP, PMID 23592263 (23):
SPTY2D1 FSCN1 SH3TC2 HHIPL1 TRIP10 MAP3K2 ATP6V1F GSPT1 TCOF1 MRRF PANK3 MEIS3P1 MSMO1 MAT1A TAX1BP1 ZNF394 RHOB FAM168A MIDN LATS2 TPM3 AP3D1 PGAM4

Weak evidence from PAR-CLIP, PMID 24398324 (2):
H3-3B, SPTSSB

Weak evidence from PAR-CLIP, PMID 26701625 (16):
C1orf50, TMEM184B, SCAMP4, GTPBP1, MBD3, ALKBH1, NLE1, MYO18A, MKNK2, NIPA2, TUBB4A, SNCG, HPCAL1, ATG2A, PGAM1, CDKN1A

Weak evidence from PAR-CLIP, PMID 27292025 (13):
ANKFY1, ATP6V0A2, MCRIP2, MEAF6, NDUFB11, PADI4, PLEKHG3, RAB5C, SERTAD1, SLC24A4, UTRN, WHAMM, ZNF764
